# Long-term depression - Homo sapiens (human)
KEGG pathway hsa04730
Organism: Homo sapiens (human) (Eukaryotes > Animals > Mammals > Primates)
Class: Organismal Systems > Nervous system

Cerebellar long-term depression (LTD), thought to be a molecular and cellular basis for cerebellar learning, is a process involving a decrease in the synaptic strength between parallel fiber (PF) and Purkinje cells (PCs) induced by the conjunctive activation of PFs and climbing fiber (CF). Multiple signal transduction pathways have been shown to be involved in this process. Activation of PFs terminating on spines in dendritic branchlets leads to glutamate release and activation of both AMPA and mGluRs. Activation of CFs, which make multiple synaptic contacts on proximal dendrites, also via AMPA receptors, opens voltage-gated calcium channels (VGCCs) and causes a generalized influx of calcium. These cellular signals, generated from two different synaptic origins, trigger a cascade of events culminating in a phosphorylation-dependent, long-term reduction in AMPA receptor sensitivity at the PF-PC synapse. This may take place either through receptor internalization and/or through receptor desensitization.

## Interactions and regulation
NOS1 is linked to GUCY1A2/GUCY1A1/GUCY1B1 and HRAS/KRAS/NRAS via Nitric oxide.
HRAS/KRAS/NRAS activates ARAF/RAF1/BRAF.
ARAF/RAF1/BRAF activates MAP2K1/MAP2K2.
MAP2K1/MAP2K2 activates MAPK1/MAPK3.
MAPK1/MAPK3 activates PLA2G4B group (PLA2G4B, PLA2G4E, PLA2G4F, PLA2G4D, PLA2G4A, PLA2G4C, JMJD7-PLA2G4B).
PLA2G4B group is linked to PRKCA/PRKCB/PRKCG via Arachidonate.
PRKCA/PRKCB/PRKCG is linked to CACNA1A via Calcium cation.
CACNA1A is linked to Calcium cation via PRKCA/PRKCB/PRKCG.
GUCY1A2/GUCY1A1/GUCY1B1 is linked to PRKG1/PRKG2 via 3',5'-Cyclic GMP.
PRKG1/PRKG2 activates PPP1R17.
PPP1R17 inhibits PPP2CA group (PPP2CA, PPP2CB, PPP2R1A, PPP2R1B).
PPP2CA group inhibits MAP2K1/MAP2K2, MAPK1/MAPK3 and PRKCA/PRKCB/PRKCG.
GRID2 is linked to L-Glutamate (relation type not given).
GRM1 is linked to L-Glutamate (relation type not given).
GRM1 activates GNA13 group (GNA13, GNA12, GNAI1, GNAI2, GNAI3, GNAO1, GNAS, GNAZ) and GNA11/GNAQ.
GNA11/GNAQ activates PLCB1 group (PLCB1, PLCB2, PLCB3, PLCB4).
PLCB1 group is linked to PRKCA/PRKCB/PRKCG via Diacylglycerol.
PLCB1 group is linked to ITPR1/ITPR2/ITPR3 via D-myo-Inositol 1,4,5-trisphosphate.
GNA13 group activates PLA2G4B group.
GRIA1/GRIA2/GRIA3 is linked to L-Glutamate (relation type not given).
GRIA1/GRIA2/GRIA3 activates LYN.
LYN activates PRKCA/PRKCB/PRKCG.
RYR1 is linked to Calcium cation and CACNA1A via PRKCA/PRKCB/PRKCG.
CRH activates CRHR1.
CRHR1 activates GNA13 group.
IGF1 activates IGF1R.
IGF1R activates GNA13 group.

## Genes
PLA2G4B (100137049): phospholipase A2 group IVB [K16342; EC 3.1.1.4]
GNA13 (10672): G protein subunit alpha 13 [K04639]
PPP1R17 (10842): protein phosphatase 1 regulatory subunit 17 [K08067]
PLA2G4E (123745): phospholipase A2 group IVE [K16342; EC 3.1.1.4]
CRH (1392): corticotropin releasing hormone [K05256]
CRHR1 (1394): corticotropin releasing hormone receptor 1 [K04578]
PLCB1 (23236): phospholipase C beta 1 [K05858; EC 3.1.4.11]
PLA2G4F (255189): phospholipase A2 group IVF [K16342; EC 3.1.1.4]
GNA11 (2767): G protein subunit alpha 11 [K04635]
GNA12 (2768): G protein subunit alpha 12 [K04346]
GNAI1 (2770): G protein subunit alpha i1 [K04630]
GNAI2 (2771): G protein subunit alpha i2 [K04630]
GNAI3 (2773): G protein subunit alpha i3 [K04630]
GNAO1 (2775): G protein subunit alpha o1 [K04534]
GNAQ (2776): G protein subunit alpha q [K04634]
GNAS (2778): GNAS complex locus [K04632]
GNAZ (2781): G protein subunit alpha z [K04535]
PLA2G4D (283748): phospholipase A2 group IVD [K16342; EC 3.1.1.4]
GRIA1 (2890): glutamate ionotropic receptor AMPA type subunit 1 [K05197]
GRIA2 (2891): glutamate ionotropic receptor AMPA type subunit 2 [K05198]
GRIA3 (2892): glutamate ionotropic receptor AMPA type subunit 3 [K05199]
GRID2 (2895): glutamate ionotropic receptor delta type subunit 2 [K05207]
GRM1 (2911): glutamate metabotropic receptor 1 [K04603]
GUCY1A2 (2977): guanylate cyclase 1 soluble subunit alpha 2 [K12318; EC 4.6.1.2]
GUCY1A1 (2982): guanylate cyclase 1 soluble subunit alpha 1 [K12318; EC 4.6.1.2]
GUCY1B1 (2983): guanylate cyclase 1 soluble subunit beta 1 [K12319; EC 4.6.1.2]
HRAS (3265): HRas proto-oncogene, GTPase [K02833]
IGF1 (3479): insulin like growth factor 1 [K05459]
IGF1R (3480): insulin like growth factor 1 receptor [K05087; EC 2.7.10.1]
ARAF (369): A-Raf proto-oncogene, serine/threonine kinase [K08845; EC 2.7.11.1]
ITPR1 (3708): inositol 1,4,5-trisphosphate receptor type 1 [K04958]
ITPR2 (3709): inositol 1,4,5-trisphosphate receptor type 2 [K04959]
ITPR3 (3710): inositol 1,4,5-trisphosphate receptor type 3 [K04960]
KRAS (3845): KRAS proto-oncogene, GTPase [K07827]
LYN (4067): LYN proto-oncogene, Src family tyrosine kinase [K05854; EC 2.7.10.2]
NOS1 (4842): nitric oxide synthase 1 [K13240; EC 1.14.13.39]
NRAS (4893): NRAS proto-oncogene, GTPase [K07828]
PLA2G4A (5321): phospholipase A2 group IVA [K16342; EC 3.1.1.4]
PLCB2 (5330): phospholipase C beta 2 [K05858; EC 3.1.4.11]
PLCB3 (5331): phospholipase C beta 3 [K05858; EC 3.1.4.11]
PLCB4 (5332): phospholipase C beta 4 [K05858; EC 3.1.4.11]
PPP2CA (5515): protein phosphatase 2 catalytic subunit alpha [K04382; EC 3.1.3.16]
PPP2CB (5516): protein phosphatase 2 catalytic subunit beta [K04382; EC 3.1.3.16]
PPP2R1A (5518): protein phosphatase 2 scaffold subunit Aalpha [K03456]
PPP2R1B (5519): protein phosphatase 2 scaffold subunit Abeta [K03456]
PRKCA (5578): protein kinase C alpha [K02677; EC 2.7.11.13]
PRKCB (5579): protein kinase C beta [K02677, K19662; EC 2.7.11.13, 2.7.11.13]
PRKCG (5582): protein kinase C gamma [K02677, K19663; EC 2.7.11.13, 2.7.11.13]
PRKG1 (5592): protein kinase cGMP-dependent 1 [K07376; EC 2.7.11.12]
PRKG2 (5593): protein kinase cGMP-dependent 2 [K07376, K19477; EC 2.7.11.12, 2.7.11.12]
MAPK1 (5594): mitogen-activated protein kinase 1 [K04371; EC 2.7.11.24]
MAPK3 (5595): mitogen-activated protein kinase 3 [K04371; EC 2.7.11.24]
MAP2K1 (5604): mitogen-activated protein kinase kinase 1 [K04368; EC 2.7.12.2]
MAP2K2 (5605): mitogen-activated protein kinase kinase 2 [K04369; EC 2.7.12.2]
RAF1 (5894): Raf-1 proto-oncogene, serine/threonine kinase [K04366; EC 2.7.11.1]
RYR1 (6261): ryanodine receptor 1 [K04961]
BRAF (673): B-Raf proto-oncogene, serine/threonine kinase [K04365; EC 2.7.11.1]
CACNA1A (773): calcium voltage-gated channel subunit alpha1 A [K04344]
PLA2G4C (8605): phospholipase A2 group IVC [K16342; EC 3.1.1.4]
JMJD7-PLA2G4B (8681): JMJD7-PLA2G4B readthrough [K16342; EC 3.1.1.4]

## Compounds on the reference map, across all species
L-Glutamate; Calcium cation; Diacylglycerol; Arachidonate; Nitric oxide; 1,2-Diacyl-sn-glycerol; 3',5'-Cyclic GMP; D-myo-Inositol 1,4,5-trisphosphate; Sodium cation

## Network elements
mGluR1-TRPC3 signaling pathway (N00953): Glutamate -> GRM1 -> GNAQ -> PLCB -> IP3 -> ITPR -> Ca2+ -> PKC -| TRPC3 -> Ca2+

## Drugs
Zagociguat (USAN/INN)

## Related pathways
Calcium signaling pathway; Glutamatergic synapse

## References
Ito M. The molecular organization of cerebellar long-term depression. Nat Rev Neurosci 3:896-902 (2002) doi:10.1038/nrn962
Ito M. Cerebellar long-term depression: characterization, signal transduction, and functional roles. Physiol Rev 81:1143-95 (2001) doi:10.1152/physrev.2001.81.3.1143
Purves D and Augustine GJ (ed). Neuroscience Sunderland, Mass.:Sinauer Associates (2004)
Daniel H et al. Cellular mechanisms of cerebellar LTD. Trends Neurosci 21:401-7 (1998) PMID:9735948
Levenes C et al. Long-term depression of synaptic transmission in the cerebellum: cellular and molecular mechanisms revisited. Prog Neurobiol 55:79-91 (1998) PMID:9602501
Metzger F and Kapfhammer JP. Protein kinase C: its role in activity-dependent Purkinje cell dendritic development and plasticity. Cerebellum 2:206-14 (2003) doi:10.1080/14734220310016150
